A drug group

Name of this drug group: Simufilam
KEGG drug group DG03149

## Members
* D12003  Simufilam (USAN)
* D12004  Simufilam hydrochloride (USAN)
